peptidoglycan cross-bridge biosynthesis I (S. aureus) (MetaCyc pathway; reactions matched in BKMS-react)

- lipid II:glycine glycyltransferase (EC 2.3.2.16): Und-PP-[beta-D-GlcNAc-(1->4)]-MurNAc-L-Ala-gamma-D-iGln-L-Lys-D-Ala-D-Ala + glycyl-[tRNAGly] = Und-PP-[beta-D-GlcNAc-(1rarr4)]-MurNAc-L-Ala-gamma-D-iGln-(N6-Gly)-L-Lys-D-Ala-D-Ala + tRNAGly + H+
   note: natural substrates, nucleotide
   ids: MetaCyc RXN-11295
- N-acetylmuramoyl-L-alanyl-D-glutamyl-L-lysyl-(N6-glycyl)-D-alanyl-D-alanine-diphosphoundecaprenyl-N-acetylglucosamine:glycine glycyltransferase (EC 2.3.2.17): Und-PP-[beta-D-GlcNAc-(1rarr4)]-MurNAc-L-Ala-gamma-D-iGln-(N6-Gly)-L-Lys-D-Ala-D-Ala + glycyl-[tRNAGly] = Und-PP-[beta-D-GlcNAc-(1rarr4)]-MurNAc-L-Ala-gamma-D-iGln-[N6-(Gly3)]-L-Lys-D-Ala-D-Ala + tRNAGly + H+
   note: natural substrates, nucleotide
   ids: MetaCyc RXN-11296
- N-acetylmuramoyl-L-alanyl-D-glutamyl-L-lysyl-(N6-triglycine)-D-alanyl-D-alanine-diphosphoundecaprenyl-N-acetylglucosamine:glycine glycyltransferase (EC 2.3.2.18): Und-PP-[beta-D-GlcNAc-(1rarr4)]-MurNAc-L-Ala-gamma-D-iGln-[N6-(Gly3)]-L-Lys-D-Ala-D-Ala + glycyl-[tRNAGly] = Und-PP-[beta-D-GlcNAc-(1rarr4)]-MurNAc-L-Ala-gamma-D-iGln-(6-N-Gly5)-L-Lys-D-Ala-D-Ala + tRNAGly + H+
   note: natural substrates, nucleotide
   ids: MetaCyc RXN-11297
Gene names in square brackets are Swiss-Prot proteins with that EC number.